Porphyrin and chlorophyll metabolism in Pseudomonas aeruginosa PAO1
Subsystem of Published model iMO1056, a genome-scale metabolic model of Pseudomonas aeruginosa PAO1. It holds 5 reactions and 5 genes.
The model file names no subsystems; reactions are grouped by the subsystem or pathway that their identifiers have in BiGG, VMH, KEGG or MetaCyc, so a group may be only a fragment of its pathway.

1. precorrin-3B C17-methyltransferase, EC 2.1.1.131
   S-Adenosyl-L-methionine + Precorrin 3B => S-Adenosyl-L-homocysteine + 3 H+ + Precorrin 4  (cytosol)
   Genes: cobJ

2. precorrin-4 C11-methyltransferase, EC 2.1.1.133
   S-Adenosyl-L-methionine + Precorrin 4 => S-Adenosyl-L-homocysteine + H+ + Precorrin 5  (cytosol)
   Genes: cobM

3. precorrin-2 C20-methyltransferase, EC 2.1.1.130
   S-Adenosyl-L-methionine + dihydrosirohydrochlorin => S-Adenosyl-L-homocysteine + H+ + Precorrin 3 A  (cytosol)
   Genes: cobI

4. precorrin-6A reductase, EC 1.3.1.54
   H+ + NADPH + Precorrin 6A => NADP+ + Precorrin 6B  (cytosol)
   Genes: PA2909

5. precorrin-6Y C5,15-methyltransferase (decarboxylating), EC 2.1.1.132
   2 S-Adenosyl-L-methionine + Precorrin 6B => 2 S-Adenosyl-L-homocysteine + CO2 + 2 H+ + Precorrin 8  (cytosol)
   Genes: cobL

Genes: cobM, cobJ, cobI, PA2909, cobL